EC 2.7.7.101: DNA primase DnaG (BRENDA) (part 2 of 2)

Catazaro, J.; Periago, J.; Shortridge, M.D.; Worley, B.; Kirchner, A.; Powers, R.; Griep, M.A. Identification of a ligand-binding site on the Staphylococcus aureus DnaG primase C-terminal domain (2017), Biochemistry, 56, 932-943 .
Organisms: Staphylococcus aureus
Protein: dnaG (O05338)
Natural substrates and products: ssDNA + n NTP -> ssDNA/pppN(pN)n-1 hybrid + (n-1) diphosphate
Activators (+): DnaC helicase (DnaG primase is stimulated by the homohexameric DnaB helicase, termed DnaC helicase in Staphylococcus aureus)
Inhibitors (-): high-throughput NMR ligand affinity screen of the Staphylococcus aureus primase CTD. Acycloguanosine, adenosine, and myricetin bind poorly to the enzyme's C-terminal domain. Measurement of protein chemical shift perturbations (CSPs), the KD's are greater than 4 mM
Function: evolution (enzyme structure comparisons and phylogenetic analysis); protein backbone dynamics by NMR; physiological function (DnaG primase is stimulated by the homohexameric DnaB helicase, termed DnaC helicase in Staphylococcus aureus. DnaC helicase /DnaB helicase dissociates the two strands of duplex DNA during DNA replication while hydrolyzing ATP, and travels processively in the 5'-3' direction along the single-stranded lagging template toward the replication fork, communicating allosterically with the multi-subunit replicative DNA polymerase. This action keeps it in proximity of the replication fork and ensures the primers are synthesized on the exposed single-stranded DNA nearest to the replication fork. Since primase activity is weak, the stimulation by DnaB causes primase to synthesize primers only at the replication fork when and where they are needed)
Subunits: DnaG primase is composed of three functional domains: the N-terminal zinc-binding domain (ZBD) responsible for DNA binding specificity, the RNA polymerase domain (RPD) responsible for enzymatic activity, and the C-terminal domain (CTD) responsible for the interaction with the DnaB helicase. Structure determination and anaysis of the C-terminal domain (CTD), solution structure and dynamics of the DnaG primase CTD, conformations and flexibility, overview. It has two subdomains, the first six helices create the C1 subdomain and the last two helices, alpha7 and alpha8, create the C2 subdomain. The primase CTD is in the closed conformation, but NMR dynamic studies indicate there is considerable movement in the linker between the two subdomains and that N564 is the most dynamic residue within the linker
Application: drug development (the DnaG-DnaB interaction is an attractive antibiotic target because it is conserved in bacteria, essential for DNA replication, and is distinctly different from that of viruses, archaea, and eukaryotes)
Names used: DnaG primase

Bergsch, J.; Allain, F.H.; Lipps, G. Recent advances in understanding bacterial and archaeoeukaryotic primases (2019), Curr. Opin. Struct. Biol., 59, 159-167 .
Organisms: Escherichia coli, Geobacillus stearothermophilus
Protein: dnaG (P0ABS5) [Escherichia coli]; dnaG (Q9X4D0) [Geobacillus stearothermophilus]
Natural substrates and products: ssDNA + n NTP -> ssDNA/pppN(pN)n-1 hybrid + (n-1) diphosphate [Geobacillus stearothermophilus, Escherichia coli]
Activators (+): DnaB (DnaG is activated about 5000fold when bound to DnaB) [Geobacillus stearothermophilus, Escherichia coli]
Function: structure of bacterial primase DnaG in complex with the bacterial replicative helicase DnaB, structure comparisons, overview [Geobacillus stearothermophilus, Escherichia coli]
Subunits: DnaG is organized in three domains, the N-terminal zinc-binding domain (ZBD), the central RNA polymerase domain (RPD) and the C-terminal helicase-binding domain (HBD). The role of the ZBD is to recognize the priming site, which is 5'-C(A/T)G. The RPD carries the active site with three catalytic acidic residues that are exposed at a cleft in the center of the protein. This part of the proteins has structural similarity with the toprim fold, a region of about 100 amino acids found in topoisomerases. The HBD anchors the primase at the hexameric ring of the helicase. The latter interaction is particularly important as DnaG is activated about 5000fold when bound to DnaB. Within the replisome, two DnaG molecules cooperate, one molecule binding the template at the trinucleotide priming site and the other catalyzing primer synthesis [Geobacillus stearothermophilus, Escherichia coli]
Names used: DnaG [Geobacillus stearothermophilus, Escherichia coli]; primase DnaG [Geobacillus stearothermophilus, Escherichia coli]

Monachino, E.; Jergic, S.; Lewis, J.S.; Xu, Z.Q.; Lo, A.T.Y.; O'Shea, V.L.; Berger, J.M.; Dixon, N.E.; van Oijen, A.M. A primase-induced conformational switch controls the stability of the bacterial replisome (2020), Mol. Cell, 79, 140-154.e7 .
Organisms: Escherichia coli, Geobacillus stearothermophilus
Protein: dnaG (P0ABS5) [Escherichia coli]; dnaG (Q9X4D0) [Geobacillus stearothermophilus]
Natural substrates and products: ssDNA + n NTP -> ssDNA/pppN(pN)n-1 hybrid + (n-1) diphosphate [Geobacillus stearothermophilus, Escherichia coli]
Activators (+): DnaB (analysis of the DnaB N-terminal domain structure and conformations, with or without bound DNA, kinetics. In a crystal structure of the Geobacillus stearothermophilus DnaB6-(DnaGC)3 complex, the three C-terminal domains of primase each bind to two adjacent subunits of the dilated N-tier of DnaB. Binding of primase does not inhibit DnaB helicase activity) [Geobacillus stearothermophilus]; DnaB (interaction with the replisome, overview. Analysis of the DnaB N-terminal domain structure and conformations, with or without bound DNA, kinetics. Binding of primase does not inhibit DnaB helicase activity) [Escherichia coli]
Function: metabolism (CLC-helicase affinity increases about 500fold upon DnaGC binding, binding mechanism involving DNA, overview) [Geobacillus stearothermophilus, Escherichia coli]; physiological function (the primase-induced conformational switch controls the stability of the bacterial replisome. The dynamic interaction of the Escherichia coli DnaG primase and DnaB helicase affects the stability of the replisome and the cycling of DNA polymerase III complexes at the replication fork through a conformational switch in DnaB that toggles its affinity for the polymerase. Molecular mechanism for polymerase exchange and revised model for the replication reaction that emphasizes its stochasticity, overview. DnaG stimulates polymerase accumulation and slows its exchange at the replication fork) [Geobacillus stearothermophilus, Escherichia coli]
Subunits: in a crystal structure of the Geobacillus stearothermophilus DnaB6-(DnaGC)3 complex, the three C-terminal domains of primase each bind to two adjacent subunits of the dilated N-tier of DnaB [Geobacillus stearothermophilus]
Names used: DnaG [Geobacillus stearothermophilus, Escherichia coli]; DnaG primase [Geobacillus stearothermophilus, Escherichia coli]

Bogutzki, A.; Naue, N.; Litz, L.; Pich, A.; Curth, U. E. coli primase and DNA polymerase III holoenzyme are able to bind concurrently to a primed template during DNA replication (2019), Sci. Rep., 9, 14460 .
Organisms: Escherichia coli
Protein: dnaG (P0ABS5)
Natural substrates and products: ssDNA + n NTP -> ssDNA/pppN(pN)n-1 hybrid + (n-1) diphosphate
Function: using a replication system containing the origin of replication of the single-stranded DNA phage G4 (G4ori) saturated with SSB, it is tested whether DnaG and pol III can bind concurrently to the primed template. The binding of both proteins to SSB is mutually exclusive. Using a replication system containing the origin of replication of the single-stranded DNA phage G4 (G4ori) saturated with SSB. Both primase and the chi subunit of pol III interact with the highly conserved C-terminus of single-stranded DNA-binding protein (SSB). About 10 nucleotides have to be added in order to displace one of the two primase molecules bound to SSB-saturated G4ori, specific binding of DnaG primase to G4ori. In a ssM13Gori replication system, DNA polymerase III holoenzyme does not displace primase from ssM13Gori. After primer synthesis in the absence of CTP, half of the primase is displaced from ssM13Gori/SSB by an addition of pol III and dTTP, dGTP and dCTP. Only the mixture of dTTP, dGTP and dCTP causes significant primase dissociation: about half of the enzyme is released from the complex; physiological function (during DNA replication in Escherichia coli, a switch between DnaG primase and DNA polymerase III holoenzyme (pol III) activities has to occur every time when the synthesis of a new Okazaki fragment starts. As both primase and the chi subunit of pol III interact with the highly conserved C-terminus of single-stranded DNA-binding protein (SSB), it is proposed that the binding of both proteins to SSB is mutually exclusive. The addition of pol III does not lead to a displacement of primase, but to the formation of higher complexes. Even pol III-mediated primer elongation by one or several DNA nucleotides does not result in the dissociation of DnaG. The concurrent binding of primase and pol III is highly plausible, since even the SSB tetramer situated directly next to the 3'-terminus of the primer provides four C-termini for protein-protein interactions)
pH optimum: 7.5 (binding assay at)
Temperature optimum: 20 °C (binding assay at)
Cloning: gene dnaG, recombinant enzyme expression in Escherichia coli
Purification: recombinant enzyme from Escherichia coli
Names used: DnaG; DnaG primase